Transport, Extracellular in Mus musculus (part 2 of 3)
Subsystem of iMM1415, a genome-scale metabolic model of Mus musculus. It holds 516 reactions and 167 genes.

158. Sulfate transport via sodium symport (SO4t4_2)
   2 Sodium [extracellular space] + Sulfate [extracellular space] <-> 2 Sodium [cytosol] + Sulfate [cytosol]
   Genes: Slc13a4
   MetaNetX MNXR104467

159. Sulfate transport via bicarbonate countertransport (SO4HCOtex)
   2 Bicarbonate [cytosol] + Sulfate [extracellular space] -> 2 Bicarbonate [extracellular space] + Sulfate [cytosol]
   Genes: Slc26a7 or Slc26a9 or Slc26a2 or Slc26a7 or Slc26a8 or Slc26a11 or Slc26a1 or Slc26a8 or Slc26a1 or Slc26a1 or Slc26a9 or Slc26a3
   MetaNetX MNXR104463

160. Chloride transport via iodide countertransport (CLI2tex)
   Chloride [extracellular space] + 2 I c [cytosol] -> Chloride [cytosol] + 2 I c [extracellular space]
   Genes: Slc26a4
   MetaNetX MNXR138177

161. Iodide uniport (It)
   I c [extracellular space] <-> I c [cytosol]
   Genes: Slc5a8
   MetaNetX MNXR124437

162. Na+ / iodide cotransport (NAIt)
   I c [extracellular space] + 2 Sodium [extracellular space] <-> I c [cytosol] + 2 Sodium [cytosol]
   Genes: Slc5a5
   MetaNetX MNXR124830

163. Chloride transport via hydroxide countertransport (2:1) (CLOHtex2)
   2 Chloride [extracellular space] + Hydroxide ion HO [cytosol] -> 2 Chloride [cytosol] + Hydroxide ion HO [extracellular space]
   Genes: Slc26a6 or Slc26a6 or Slc26a6
   MetaNetX MNXR96768

164. 5-formyltetrahydrofolate transport via anion exchange (5FTHFt2)
   5-Formyltetrahydrofolate [extracellular space] + Hydroxide ion HO [cytosol] <-> 5-Formyltetrahydrofolate [cytosol] + Hydroxide ion HO [extracellular space]
   Genes: Slc19a1 or Slc19a1
   MetaNetX MNXR95074

165. 5-methyltetrahydrofolate transport via anion exchange (5MTHFt2)
   5-Methyltetrahydrofolate [extracellular space] + Hydroxide ion HO [cytosol] <-> 5-Methyltetrahydrofolate [cytosol] + Hydroxide ion HO [extracellular space]
   Genes: Slc19a1 or Slc19a1
   MetaNetX MNXR95088

166. Folate transport via anion exchange (FOLt2)
   Folate [extracellular space] + Hydroxide ion HO [cytosol] <-> Folate [cytosol] + Hydroxide ion HO [extracellular space]
   Genes: Slc19a1 or Slc19a1
   MetaNetX MNXR105408

167. Tetrahydrofolate transport via anion exchange (THFt2)
   Hydroxide ion HO [cytosol] + 5,6,7,8-Tetrahydrofolate [extracellular space] <-> Hydroxide ion HO [extracellular space] + 5,6,7,8-Tetrahydrofolate [cytosol]
   Genes: Slc19a1 or Slc19a1
   MetaNetX MNXR104812

168. Thiamine monophosphate transport in via anion antiport (THMMPt4)
   Hydroxide ion HO [cytosol] + Thiamin monophosphate [extracellular space] <-> Hydroxide ion HO [extracellular space] + Thiamin monophosphate [cytosol]
   Genes: Slc19a1 or Slc19a1
   MetaNetX MNXR143079

169. Thiamine triphosphate transport in via anion antiport (THMTPt)
   3 Hydroxide ion HO [extracellular space] + Thiamin triphosphate C12H16N4O10P3S [cytosol] -> 3 Hydroxide ion HO [cytosol] + Thiamin triphosphate C12H16N4O10P3S [extracellular space]
   Genes: Slc19a1 or Slc19a1
   MetaNetX MNXR143080

170. Na+-Cl- cotransport (NCCt)
   Chloride [extracellular space] + Sodium [extracellular space] -> Chloride [cytosol] + Sodium [cytosol]
   Genes: Slc12a3
   MetaNetX MNXR101919

171. D-aspartate transport via Na, H symport and K antiport (ASPDt6)
   D-Aspartate [extracellular space] + H+ [extracellular space] + Potassium [cytosol] + 3 Sodium [extracellular space] -> D-Aspartate [cytosol] + H+ [cytosol] + Potassium [extracellular space] + 3 Sodium [cytosol]
   Genes: Slc1a6 or Slc1a1 or Slc1a3 or Slc1a2 or Slc1a7
   MetaNetX MNXR96082

172. H+/K+ gastric/non-gastric P-ATPase and ABC ATPase (HKt), EC 3.6.3.10, 3.6.3.12
   ATP C10H12N5O13P3 [cytosol] + H2O [cytosol] + Potassium [extracellular space] -> ADP C10H12N5O10P2 [cytosol] + H+ [extracellular space] + Potassium [cytosol] + Phosphate [cytosol]
   Genes: Atp4a and Atp4b
   Rhea 16777, 16778; MetaNetX MNXR100657

173. L-aspartate transport via Na, H symport and K antiport (ASPt6)
   L-Aspartate [extracellular space] + H+ [extracellular space] + Potassium [cytosol] + 3 Sodium [extracellular space] -> L-Aspartate [cytosol] + H+ [cytosol] + Potassium [extracellular space] + 3 Sodium [cytosol]
   Genes: Slc1a6 or Slc1a1 or Slc1a3 or Slc1a2 or Slc1a7
   MetaNetX MNXR96108

174. Na+/Ca2+-K+ exchange (NCKt)
   Calcium [extracellular space] + Potassium [extracellular space] + 4 Sodium [cytosol] <-> Calcium [cytosol] + Potassium [cytosol] + 4 Sodium [extracellular space]
   Genes: Slc24a4 or Slc24a3 or Slc24a1 or Slc24a4 or Slc24a2 or Slc24a4
   MetaNetX MNXR101920

175. CAATPS
   ATP C10H12N5O13P3 [cytosol] + 2 Calcium [cytosol] + H2O [cytosol] -> ADP C10H12N5O10P2 [cytosol] + 2 Calcium [extracellular space] + H+ [extracellular space] + Phosphate [cytosol]
   Genes: Atp2b3 or Atp2b2 or Atp2b1 or Atp2b4
   MetaNetX MNXR96438

176. Calcium / sodium antiporter (1:3), reversible (CAt7r)
   Calcium [cytosol] + 3 Sodium [extracellular space] <-> Calcium [extracellular space] + 3 Sodium [cytosol]
   Genes: Slc8a3 or Slc8a3 or Slc8a3 or Slc8a1 or Slc8a3 or Slc8a3 or Slc8a2 or Slc8a3
   MetaNetX MNXR96461

177. Na+/Ca2+-NH4+ exchange (NCNt)
   Calcium [extracellular space] + 4 Sodium [cytosol] + Ammonium [extracellular space] <-> Calcium [cytosol] + 4 Sodium [extracellular space] + Ammonium [cytosol]
   Genes: Slc24a1 or Slc24a2
   MetaNetX MNXR101921

178. Glutamate transport via Na, H symport and K antiport (GLUt6)
   L-Glutamate [extracellular space] + H+ [extracellular space] + Potassium [cytosol] + 3 Sodium [extracellular space] -> L-Glutamate [cytosol] + H+ [cytosol] + Potassium [extracellular space] + 3 Sodium [cytosol]
   Genes: Slc1a6 or Slc1a1 or Slc1a3 or Slc1a2 or Slc1a7
   MetaNetX MNXR100302

179. L-cystine/L-glutamate exchanger (CYSTGLUex)
   L Cystine C6H12N2O4S2 [extracellular space] + L-Glutamate [cytosol] -> L Cystine C6H12N2O4S2 [cytosol] + L-Glutamate [extracellular space]
   Genes: Slc7a11 and Slc3a2
   MetaNetX MNXR97013

180. SRTNt6 LPAREN 2 RPAREN r (SRTNt6_2_r)
   2 Potassium [cytosol] + 2 Sodium [extracellular space] + Serotonin [extracellular space] <-> 2 Potassium [extracellular space] + 2 Sodium [cytosol] + Serotonin [cytosol]
   Genes: Slc6a4
   MetaNetX MNXR104537

181. Serotonin uniport (SRTNtu)
   Serotonin [extracellular space] <-> Serotonin [cytosol]
   Genes: Slc22a1 or Slc22a2 or Slc22a2
   MetaNetX MNXR104538

182. D-Serine/Glycine reversible exchange (SERDGLYexR)
   Glycine [cytosol] + D-Serine [extracellular space] <-> Glycine [extracellular space] + D-Serine [cytosol]
   Genes: Slc7a10 and Slc3a2
   MetaNetX MNXR104337

183. L-threonine/glycine reversible exchange (THRGLYexR)
   Glycine [cytosol] + L-Threonine [extracellular space] <-> Glycine [extracellular space] + L-Threonine [cytosol]
   Genes: Slc7a10 and Slc3a2
   MetaNetX MNXR104841

184. Serine transport (Na, H coupled) (SERtN1)
   H+ [cytosol] + 2 Sodium [extracellular space] + L-Serine [extracellular space] <-> H+ [extracellular space] + 2 Sodium [cytosol] + L-Serine [cytosol]
   Genes: Slc38a5
   MetaNetX MNXR104353

185. L-serine/L-threonine Na-dependent exchange (Thr-L in) (THRSERNaEx)
   Sodium [extracellular space] + L-Serine [cytosol] + L-Threonine [extracellular space] -> Sodium [cytosol] + L-Serine [extracellular space] + L-Threonine [cytosol]
   Genes: Slc1a4 or Slc1a5
   MetaNetX MNXR104847

186. Serine/Lysine Na-dependent exchange (Ser in) (SERLYSNaex)
   L-Lysine [cytosol] + Sodium [extracellular space] + L-Serine [extracellular space] -> L-Lysine [extracellular space] + Sodium [cytosol] + L-Serine [cytosol]
   Genes: Slc7a7 and Slc3a1
   MetaNetX MNXR104345

187. L-lysine transport in via sodium symport (LYSt4)
   L-Lysine [extracellular space] + Sodium [extracellular space] -> L-Lysine [cytosol] + Sodium [cytosol]
   Genes: Slc6a14 or Slc22a5
   MetaNetX MNXR101268

188. Arginine/Lysine exchanger (Arg in) (ARGLYSex)
   L-Arginine [extracellular space] + L-Lysine [cytosol] -> L-Arginine [cytosol] + L-Lysine [extracellular space]
   Genes: Slc7a6 and Slc3a2
   MetaNetX MNXR95944

189. LYStiDF (LYSt5r)
   L-Lysine [extracellular space] -> L-Lysine [cytosol]
   Genes: Slc7a1 or Slc7a2 or Slc38a4 or Slc7a3
   MetaNetX MNXR101269

190. L-serine via sodium symport (SERt4)
   Sodium [extracellular space] + L-Serine [extracellular space] -> Sodium [cytosol] + L-Serine [cytosol]
   Genes: Slc38a1 or Slc6a14 or Slc38a2 or Slc38a4
   Rhea 29576, 29577; MetaNetX MNXR104346

191. L-threonine/L-glutamine Na-dependent exchange (Thr-L in) (THRGLNNaEx)
   L-Glutamine [cytosol] + Sodium [extracellular space] + L-Threonine [extracellular space] -> L-Glutamine [extracellular space] + Sodium [cytosol] + L-Threonine [cytosol]
   Genes: Slc1a5
   MetaNetX MNXR104839

192. Alanine-Sodium symporter (ALAt4)
   L-Alanine [extracellular space] + Sodium [extracellular space] -> L-Alanine [cytosol] + Sodium [cytosol]
   Genes: Slc38a2 or Slc7a2 or Slc6a14 or Slc7a1 or Slc38a1 or Slc38a4 or Slc7a3
   Rhea 29286, 29283; MetaNetX MNXR95692

193. Transport of Digalactosylceramidesulfate (DIGALSGALSIDEte)
   Digalactosylceramidesulfate [cytosol] <-> Digalactosylceramidesulfate [extracellular space]
   MetaNetX MNXR97459

194. Deoxyinosine transport via diffusion (DINt)
   Deoxyinosine [extracellular space] <-> Deoxyinosine [cytosol]
   MetaNetX MNXR97466

195. Fatty acid transport via diffusion (DLNLCGt)
   Dihomo-gamma-linolenic acid (n-6) [extracellular space] <-> Dihomo-gamma-linolenic acid (n-6) [cytosol]
   MetaNetX MNXR97504

196. Xenobiotic transport (DMANTIPYRINEte)
   Dmantipyrine c [extracellular space] <-> Dmantipyrine c [cytosol]
   MetaNetX MNXR97510

197. 2,6 dimethylheptanoyl carnitine transport (DMHPTCRNte)
   2,6 dimethylheptanoyl carnitine [cytosol] <-> 2,6 dimethylheptanoyl carnitine [extracellular space]
   MetaNetX MNXR97522

198. Deoxyribose transport via diffusion (DRIBt)
   Deoxyribose C5H10O4 [extracellular space] <-> Deoxyribose C5H10O4 [cytosol]
   MetaNetX MNXR97783

199. Deoxyuridine transport via diffusion (DURIt)
   Deoxyuridine [extracellular space] <-> Deoxyuridine [cytosol]
   MetaNetX MNXR97819

200. Xenobiotic transport (EAFLATOXINte)
   8,9 epxoy aflatoxin B1 [extracellular space] <-> 8,9 epxoy aflatoxin B1 [cytosol]
   MetaNetX MNXR97844

201. Xenobiotic transport (EBASTINEOHte)
   Hydroxylated ebastine [extracellular space] <-> Hydroxylated ebastine [cytosol]
   MetaNetX MNXR97869

202. Xenobiotic transport (EBASTINEte)
   Ebastine c [extracellular space] <-> Ebastine c [cytosol]
   MetaNetX MNXR97870

203. Fatty acid transport via diffusion (EICOSTETt)
   Eicosatetranoic acid [extracellular space] <-> Eicosatetranoic acid [cytosol]
   MetaNetX MNXR97912

204. Fatty acid transport via diffusion (ELAIDt)
   Elaidic acid [extracellular space] <-> Elaidic acid [cytosol]
   MetaNetX MNXR97915

205. 17-beta-D-glucuronide transport (ATP-dependent) (ESTRADIOLGLCt2)
   ATP C10H12N5O13P3 [cytosol] + 17beta-estradiol 3-glucosiduronic acid [cytosol] + H2O [cytosol] -> ADP C10H12N5O10P2 [cytosol] + 17beta-estradiol 3-glucosiduronic acid [extracellular space] + H+ [cytosol] + Phosphate [cytosol]
   Genes: Abcc4
   MetaNetX MNXR97953

206. Transport of Estradiol (ESTRADIOLt)
   Estradiol c [extracellular space] <-> Estradiol c [cytosol]
   MetaNetX MNXR97955

207. Glucuronidated compound transport (ESTRIOLGLCte)
   ATP C10H12N5O13P3 [cytosol] + 16-Glucuronide-estriol [cytosol] + H2O [cytosol] -> ADP C10H12N5O10P2 [cytosol] + 16-Glucuronide-estriol [extracellular space] + H+ [cytosol] + Phosphate [cytosol]
   Genes: Abcc1
   MetaNetX MNXR97956

208. ABC transporter (ESTRONEGLCt)
   ATP C10H12N5O13P3 [cytosol] + Estrone 3-glucosiduronic acid [cytosol] + H2O [cytosol] -> ADP C10H12N5O10P2 [cytosol] + Estrone 3-glucosiduronic acid [extracellular space] + H+ [cytosol] + Phosphate [cytosol]
   Genes: Abcc3 or Abcc3 or Abcc3
   MetaNetX MNXR97959

209. Estrone-3-sulfate transport via sodium cotransport (ESTRONESt2)
   Estrone 3-sulfate [extracellular space] + 2 Sodium [extracellular space] -> Estrone 3-sulfate [cytosol] + 2 Sodium [cytosol]
   Genes: Slc10a1
   MetaNetX MNXR97962

210. Ethanol reversible transport (ETOHt)
   Ethanol [extracellular space] <-> Ethanol [cytosol]
   Rhea 35269, 35267; MetaNetX MNXR97980

211. Bilirubin monoglucuronide transport MDR (BILGLCURte)
   ATP C10H12N5O13P3 [cytosol] + Bilirubin monoglucuronide [cytosol] + H2O [cytosol] -> ADP C10H12N5O10P2 [cytosol] + Bilirubin monoglucuronide [extracellular space] + H+ [cytosol] + Phosphate [cytosol]
   Genes: Abcc1
   MetaNetX MNXR96256

212. Biotin uptake (BTNt2i)
   Biotin [extracellular space] + H+ [extracellular space] <-> Biotin [cytosol] + H+ [cytosol]
   Genes: Slc16a1
   MetaNetX MNXR96334

213. Biotin transport via sodium symport (BTNt3i)
   ATP C10H12N5O13P3 [cytosol] + Biotin [extracellular space] + H2O [cytosol] + 2 Sodium [extracellular space] -> ADP C10H12N5O10P2 [cytosol] + Biotin [cytosol] + H+ [cytosol] + 2 Sodium [cytosol] + Phosphate [cytosol]
   Genes: Slc5a6
   MetaNetX MNXR96336

214. Biotin uptake (antiport) (BTNt4i)
   Biotin [extracellular space] + H+ [cytosol] -> Biotin [cytosol] + H+ [extracellular space]
   Genes: Slc19a3
   MetaNetX MNXR96337

215. Butyrate transport via proton symport, reversible (BUTt2r)
   Butyrate (n-C4:0) [extracellular space] + H+ [extracellular space] <-> Butyrate (n-C4:0) [cytosol] + H+ [cytosol]
   Genes: Slc16a1
   MetaNetX MNXR96353

216. Beta-Tocopherol (Vit. E) transport (BVITEt)
   Beta-Tocopherol [extracellular space] -> Beta-Tocopherol [cytosol]
   MetaNetX MNXR96355

217. Benzoate transport (diffusion) (BZt)
   Benzoate [extracellular space] <-> Benzoate [cytosol]
   Rhea 32812, 32813; MetaNetX MNXR96370

218. CAMP transport (ATP-dependent) (CAMPt)
   ATP C10H12N5O13P3 [cytosol] + CAMP C10H11N5O6P [cytosol] + H2O [cytosol] -> ADP C10H12N5O10P2 [cytosol] + CAMP C10H11N5O6P [extracellular space] + H+ [cytosol] + Phosphate [cytosol]
   Genes: Abcc4 or Abcc5 or Abcc5
   MetaNetX MNXR96448

219. Beta-carotene transport via diffusion (CAROtr)
   Beta-Carotene [extracellular space] <-> Beta-Carotene [cytosol]
   MetaNetX MNXR96450

220. Xenobiotic transport (CARVEOLte)
   (-)-trans-carveol [extracellular space] <-> (-)-trans-carveol [cytosol]
   MetaNetX MNXR96452

221. Calcitroic acid transport from cytosol (CCA_D3t)
   Calcitroic acid (D3) [cytosol] -> Calcitroic acid (D3) [extracellular space]
   MetaNetX MNXR96491

222. Xenobiotic transport (COUMARINte)
   Coumarin; 2H-1-Benzopyran-2-one [extracellular space] <-> Coumarin; 2H-1-Benzopyran-2-one [cytosol]
   MetaNetX MNXR96861

223. CO transporter via diffusion (COt)
   Carbon monoxide [cytosol] <-> Carbon monoxide [extracellular space]
   MetaNetX MNXR96863

224. CREATt4 LPAREN 2 RPAREN r (CREATt4_2_r)
   Creatine cytosol [extracellular space] + 2 Sodium [extracellular space] <-> Creatine cytosol [cytosol] + 2 Sodium [cytosol]
   Genes: Slc6a8 or 6537
   MetaNetX MNXR96885

225. Crmp hs transport (CRMPte)
   Ceramide 1-phosphate [cytosol] <-> Ceramide 1-phosphate [extracellular space]
   MetaNetX MNXR96892

226. Cortisol transport (CRTSLt)
   Crtsl c [extracellular space] <-> Crtsl c [cytosol]
   MetaNetX MNXR96917

227. Corticosterone transport (CRTSTRNt)
   Corticosterone [extracellular space] <-> Corticosterone [cytosol]
   MetaNetX MNXR96918

228. Cytosine transport via facilated diffusion (CSNt)
   Cytosine [extracellular space] <-> Cytosine [cytosol]
   Genes: Slc29a2
   MetaNetX MNXR96928

229. Chondroitin sulfate A transport, golgi to extracellular (CSPG_At)
   Chondroitin sulfate A (GalNAc4S-GlcA) proteoglycan [golgi apparatus] -> Chondroitin sulfate A (GalNAc4S-GlcA) proteoglycan [extracellular space]
   MetaNetX MNXR96930

230. Chondroitin sulfate B transport, golgi to extracellular (CSPG_Bt)
   Chondroitin sulfate B / dermatan sulfate (IdoA2S-GalNAc4S) proteoglycan [golgi apparatus] -> Chondroitin sulfate B / dermatan sulfate (IdoA2S-GalNAc4S) proteoglycan [extracellular space]
   MetaNetX MNXR96931

231. Chondroitin sulfate C transport, golgi to extracellular (CSPG_Ct)
   Chondroitin sulfate C (GalNAc6S-GlcA) proteoglycan [golgi apparatus] -> Chondroitin sulfate C (GalNAc6S-GlcA) proteoglycan [extracellular space]
   MetaNetX MNXR96932

232. Chondroitin sulfate D transport, golgi to extracellular (CSPG_Dt)
   Chondroitin sulfate D (GlcNAc6S-GlcA2S) proteoglycan [golgi apparatus] -> Chondroitin sulfate D (GlcNAc6S-GlcA2S) proteoglycan [extracellular space]
   MetaNetX MNXR96933

233. Chondroitin sulfate E transport, golgi to extracellular (CSPG_Et)
   Chondroitin sulfate E (GalNAc4,6diS-GlcA) proteoglycan [golgi apparatus] -> Chondroitin sulfate E (GalNAc4,6diS-GlcA) proteoglycan [extracellular space]
   MetaNetX MNXR96934

234. Cyanide transport via diffusion (extracellular to cytosol) (CYANt)
   Hydrogen cyanide [extracellular space] <-> Hydrogen cyanide [cytosol]
   MetaNetX MNXR96957

235. Fatty acid transport via diffusion (DCSPTN1t)
   Docosa-4,7,10,13,16-pentaenoic acid (n-6) [extracellular space] <-> Docosa-4,7,10,13,16-pentaenoic acid (n-6) [cytosol]
   MetaNetX MNXR97198

236. Deoxycytidine transport via diffusion (DCYTt)
   Deoxycytidine [extracellular space] <-> Deoxycytidine [cytosol]
   MetaNetX MNXR97208

237. DEBRISOQUINEt
   Debrisoquine c [extracellular space] <-> Debrisoquine c [cytosol]
   Genes: Slc22a2 or Slc22a2
   MetaNetX MNXR97223

238. Bile acid intracellular transport (DGCHOLte)
   Chenodeoxyglycocholate [extracellular space] <-> Chenodeoxyglycocholate [cytosol]
   MetaNetX MNXR97264

239. Deoyguanosine transport via diffusion (DGSNt)
   Deoxyguanosine [extracellular space] <-> Deoxyguanosine [cytosol]
   MetaNetX MNXR97324

240. Dehydroascorbate transport (uniport) (DHAAt1r)
   Dehydroascorbate [extracellular space] <-> Dehydroascorbate [cytosol]
   Genes: Slc2a3 or Slc2a1 or Slc2a4
   MetaNetX MNXR97356

241. Dheas intracellular transport (DHEAStr)
   Dehydroepiandrosterone sulfate [endoplasmic reticulum] <-> Dehydroepiandrosterone sulfate [cytosol]
   MetaNetX MNXR97397

242. Dopamine 3-0-sulfate transport (diffusion) (DOPASFt)
   Dopamine 3-O-sulfate [cytosol] -> Dopamine 3-O-sulfate [extracellular space]
   MetaNetX MNXR97754

243. Blood group intracellular transport (GALFUC12GAL14ACGLCGALGLUSIDEte)
   (Gal)3 (Glc)1 (GlcNAc)1 (LFuc)1 (Cer)1 [extracellular space] <-> (Gal)3 (Glc)1 (GlcNAc)1 (LFuc)1 (Cer)1 [cytosol]
   MetaNetX MNXR99966

244. Blood group intracellular transport (GALFUCGALACGLCGAL14ACGLCGALGLUSIDEte)
   (Gal)4 (Glc)1 (GlcNAc)2 (LFuc)1 (Cer)1 [extracellular space] <-> (Gal)4 (Glc)1 (GlcNAc)2 (LFuc)1 (Cer)1 [cytosol]
   MetaNetX MNXR99968

245. Blood group intracellular transport (GALGALFUCFUCGALACGLCGALACGLCGAL14ACGLCGALGLUSIDEte)
   (Gal)6 (Glc)1 (GlcNAc)3 (LFuc)2 (Cer)1 [extracellular space] <-> (Gal)6 (Glc)1 (GlcNAc)3 (LFuc)2 (Cer)1 [cytosol]
   MetaNetX MNXR99970

246. Transport of Gal-Gal-Gal-Gal-Gal-Glc-Cer (GALGALGALTHCRMte)
   Gal-Gal-Gal-Gal-Gal-Glc-Cer (homo sapiens) [cytosol] <-> Gal-Gal-Gal-Gal-Gal-Glc-Cer (homo sapiens) [extracellular space]
   MetaNetX MNXR99972

247. Galactose transport (uniport) (GALt1r)
   D-Galactose [extracellular space] <-> D-Galactose [cytosol]
   Genes: Slc2a8 or Slc2a1 or Slc2a3 or Slc2a2 or Slc2a10
   Rhea 34918, 34917; MetaNetX MNXR100025

248. D-galactose transport  via proton symport (GALt2_2)
   D-Galactose [extracellular space] + 2 H+ [extracellular space] <-> D-Galactose [cytosol] + 2 H+ [cytosol]
   Genes: Slc5a1
   MetaNetX MNXR100027

249. Galactose transport via sodium symport (GALt4)
   D-Galactose [extracellular space] + Sodium [extracellular space] <-> D-Galactose [cytosol] + Sodium [cytosol]
   Genes: Slc5a9
   MetaNetX MNXR100028

250. Galactose transport via sodium symport (GALt4_2)
   D-Galactose [extracellular space] + 2 Sodium [extracellular space] <-> D-Galactose [cytosol] + 2 Sodium [cytosol]
   Genes: Slc5a1
   MetaNetX MNXR100029

251. Glucosamine transport (uniport) (GAMt1r)
   D-Glucosamine [extracellular space] <-> D-Glucosamine [cytosol]
   Genes: Slc2a1 or Slc2a4 or Slc2a2
   MetaNetX MNXR100035

252. Globoside transport (GBSIDEte)
   Globoside (homo sapiens) [cytosol] <-> Globoside (homo sapiens) [extracellular space]
   MetaNetX MNXR100058

253. Iron  II  transport (FE2t)
   Fe2+ [extracellular space] -> Fe2+ [cytosol]
   Rhea 28488, 28487; MetaNetX MNXR99505

254. D-fructose transport  via sodium cotransport (FRUt4)
   D-Fructose [extracellular space] + Sodium [extracellular space] <-> D-Fructose [cytosol] + Sodium [cytosol]
   Genes: Slc5a9
   MetaNetX MNXR99665

255. Blood group intracellular transport (FUC13GALACGLCGAL14ACGLCGALGLUSIDEte)
   III3Fuc-nLc6Cer [extracellular space] <-> III3Fuc-nLc6Cer [cytosol]
   MetaNetX MNXR99674

256. Blood group intracellular transport (FUC14GALACGLCGALGLUSIDEte)
   Lea glycolipid [extracellular space] <-> Lea glycolipid [cytosol]
   MetaNetX MNXR99676

257. Blood group intracellular transport (FUCACGALFUCGALACGLCGALGLUSIDEte)
   (Gal)2 (GalNAc)1 (Glc)1 (GlcNAc)1 (LFuc)2 (Cer)1 [extracellular space] <-> (Gal)2 (GalNAc)1 (Glc)1 (GlcNAc)1 (LFuc)2 (Cer)1 [cytosol]
   MetaNetX MNXR99678

258. Blood group intracellular transport (FUCACNGAL14ACGLCGALGLUSIDEte)
   IV3-a-NeuAc,III3-a-Fuc-nLc4Cer [extracellular space] <-> IV3-a-NeuAc,III3-a-Fuc-nLc4Cer [cytosol]
   MetaNetX MNXR99680

259. Blood group intracellular transport (FUCACNGALACGLCGALGLUSIDEte)
   IV3-a-Neu5Ac,III4-a-Fuc-Lc4Cer [extracellular space] <-> IV3-a-Neu5Ac,III4-a-Fuc-Lc4Cer [cytosol]
   MetaNetX MNXR99682

260. Blood group intracellular transport (FUCFUC12GAL14ACGLCGALGLUSIDEte)
   Ley glycolipid [extracellular space] <-> Ley glycolipid [cytosol]
   MetaNetX MNXR99686

261. Blood group intracellular transport (FUCFUC132GALACGLCGAL14ACGLCGALGLUSIDEte)
   V3Fuc,III3Fuc-nLc6Cer [extracellular space] <-> V3Fuc,III3Fuc-nLc6Cer [cytosol]
   MetaNetX MNXR99688

262. Blood group intracellular transport (FUCFUCFUCGALACGLC13GALACGLCGAL14ACGLCGALGLUSIDEte)
   (Gal)4 (Glc)1 (GlcNAc)3 (LFuc)3 (Cer)1 [extracellular space] <-> (Gal)4 (Glc)1 (GlcNAc)3 (LFuc)3 (Cer)1 [cytosol]
   MetaNetX MNXR99690

263. Blood group intracellular transport (FUCFUCFUCGALACGLCGAL14ACGLCGALGLUSIDEte)
   (Gal)3 (Glc)1 (GlcNAc)2 (LFuc)3 (Cer)1 [extracellular space] <-> (Gal)3 (Glc)1 (GlcNAc)2 (LFuc)3 (Cer)1 [cytosol]
   MetaNetX MNXR99692

264. Blood group intracellular transport (FUCFUCGALACGLCGALGLUSIDEte)
   Leb glycolipid [extracellular space] <-> Leb glycolipid [cytosol]
   MetaNetX MNXR99694

265. Blood group intracellular transport (FUCGAL14ACGLCGALGLUSIDEte)
   Lacto-N-fucopentaosyl III ceramide [extracellular space] <-> Lacto-N-fucopentaosyl III ceramide [cytosol]
   MetaNetX MNXR99696

266. Blood group intracellular transport (FUCGALFUCGALACGLCGALGLUSIDEte)
   (Gal)3 (Glc)1 (GlcNAc)1 (LFuc)2 (Cer)1 [extracellular space] <-> (Gal)3 (Glc)1 (GlcNAc)1 (LFuc)2 (Cer)1 [cytosol]
   MetaNetX MNXR99698

267. Transport of Fucosyl Galactosylgloboside (FUCGALGBSIDEte)
   Fucosyl galactosylgloboside (homo sapiens) [cytosol] <-> Fucosyl galactosylgloboside (homo sapiens) [extracellular space]
   MetaNetX MNXR99700

268. Transport of Gal-GlcNac-Gal Globoside (GALACGLCGALGBSIDEte)
   Gal-GlcNAc-Gal globoside (homo sapiens) [cytosol] <-> Gal-GlcNAc-Gal globoside (homo sapiens) [extracellular space]
   MetaNetX MNXR99929

269. Glucose transport via membrane vesicle (GLCMter)
   D-Glucose [endoplasmic reticulum] -> D-Glucose [extracellular space]
   MetaNetX MNXR100188

270. D-glucose transport in via proton symport (GLCt2_2)
   D-Glucose [extracellular space] + 2 H+ [extracellular space] <-> D-Glucose [cytosol] + 2 H+ [cytosol]
   Genes: Slc5a1
   MetaNetX MNXR100239

271. D-glucose transport in via proton symport (GLCt2)
   D-Glucose [extracellular space] + H+ [extracellular space] <-> D-Glucose [cytosol] + H+ [cytosol]
   Genes: Slc5a2
   MetaNetX MNXR100238

272. Glucose transport via sodium symport (GLCt4)
   D-Glucose [extracellular space] + Sodium [extracellular space] <-> D-Glucose [cytosol] + Sodium [cytosol]
   Genes: Slc5a9 or Slc5a12 or Slc5a3 or Slc5a10 or Slc5a2
   MetaNetX MNXR100240

273. Glucose transport via sodium symport (GLCt4_2)
   D-Glucose [extracellular space] + 2 Sodium [extracellular space] <-> D-Glucose [cytosol] + 2 Sodium [cytosol]
   Genes: Slc5a1
   MetaNetX MNXR100241

274. Leukotriene B4 transmembrane (homo sapiens) transport (LEUKTRB4t)
   Leukotriene B4(1-) [extracellular space] <-> Leukotriene B4(1-) [cytosol]
   MetaNetX MNXR101045

275. Gd1b2 hs transport (GD1B2te)
   GD1beta (homo sapiens) [cytosol] <-> GD1beta (homo sapiens) [extracellular space]
   MetaNetX MNXR100079

276. Gd1c hs  transport (GD1Cte)
   GD1c (homo sapiens) [cytosol] <-> GD1c (homo sapiens) [extracellular space]
   MetaNetX MNXR100081

277. Bile acid intracellular transport (GDCHOLAte)
   Glycochenodeoxycholate [extracellular space] <-> Glycochenodeoxycholate [cytosol]
   MetaNetX MNXR100084

278. GLYBt4 LPAREN 2 RPAREN r (GLYBt4_2_r)
   Glycine betaine [extracellular space] + 2 Sodium [extracellular space] <-> Glycine betaine [cytosol] + 2 Sodium [cytosol]
   Genes: Slc6a12
   MetaNetX MNXR100316

279. L-glycerate export (GLYC_St)
   (S)-Glycerate [cytosol] -> (S)-Glycerate [extracellular space]
   MetaNetX MNXR100342

280. Glycerol transport via channel (GLYCt)
   Glycerol [cytosol] <-> Glycerol [extracellular space]
   Rhea 29676, 29678; MetaNetX MNXR100343

281. Gp1calpha hs transport (GP1CALPHAte)
   GP1c alpha (homo sapiens) [cytosol] <-> GP1c alpha (homo sapiens) [extracellular space]
   MetaNetX MNXR100394

282. Gp1c hs transport (GP1Cte)
   GP1c (homo sapiens) [cytosol] <-> GP1c (homo sapiens) [extracellular space]
   MetaNetX MNXR100396

283. Gq1balpha hs transport (GQ1BALPHAte)
   GQ1balpha (homo sapiens) [cytosol] <-> GQ1balpha (homo sapiens) [extracellular space]
   MetaNetX MNXR100424

284. Gq1b hs transport (GQ1Bte)
   GQ1b (homo sapiens) [cytosol] <-> GQ1b (homo sapiens) [extracellular space]
   MetaNetX MNXR100426

285. Guanosine facilated transport in cytosol (GSNt)
   Guanosine [extracellular space] <-> Guanosine [cytosol]
   Genes: Slc29a2 or Slc29a1
   MetaNetX MNXR100433

286. Guanosine transport in via sodium symport (GSNt4)
   Guanosine [extracellular space] + Sodium [extracellular space] -> Guanosine [cytosol] + Sodium [cytosol]
   Genes: Slc28a2 or Slc28a3
   MetaNetX MNXR100435

287. Guanosine transport in via sodium (1:2) symport (GSNt5)
   Guanosine [extracellular space] + 2 Sodium [extracellular space] -> Guanosine [cytosol] + 2 Sodium [cytosol]
   Genes: Slc28a3
   MetaNetX MNXR100436

288. Guanine transport (GUAt)
   Guanine [extracellular space] <-> Guanine [cytosol]
   Genes: Slc29a2
   MetaNetX MNXR100465

289. Hydrogen peroxide transport via diffusion (H2O2t)
   Hydrogen peroxide [extracellular space] <-> Hydrogen peroxide [cytosol]
   MetaNetX MNXR98640

290. H2O transport via diffusion (H2Ot)
   H2O [extracellular space] <-> H2O [cytosol]
   Genes: Slc5a1
   Rhea 29668, 29669; MetaNetX MNXR98641

291. Gt1a hs transport (GT1Ate)
   GT1a (homo sapiens) [cytosol] <-> GT1a (homo sapiens) [extracellular space]
   MetaNetX MNXR100439

292. Xenobiotic transport (HCOUMARINte)
   Umbelliferone; 7-Hydroxy-2H-1-Benzopyran-2-one [extracellular space] <-> Umbelliferone; 7-Hydroxy-2H-1-Benzopyran-2-one [cytosol]
   MetaNetX MNXR100576

293. 1-Alkyl 2-Acylglycerol 3-Phosphocholine Transport, Vescicular (AK2LGCHOLt)
   1-alkyl 2-lysoglycerol 3-phosphocholine [extracellular space] <-> 1-alkyl 2-lysoglycerol 3-phosphocholine [cytosol]
   MetaNetX MNXR95650

294. Hexadecenoate  n C161  transport in via uniport (HDCEAt)
   Hexadecenoate (n-C16:1) [extracellular space] <-> Hexadecenoate (n-C16:1) [cytosol]
   MetaNetX MNXR99102

295. Hydroxylated estrogen derivative transport (HESTRATRIOLte)
   4,17 dihydroxy estradiol [cytosol] <-> 4,17 dihydroxy estradiol [extracellular space]
   MetaNetX MNXR100610

296. Fatty acid transport via diffusion (HEXCt)
   Hexacosanoate n C260 C26H51O2 [extracellular space] <-> Hexacosanoate n C260 C26H51O2 [cytosol]
   MetaNetX MNXR99122

297. AKG transport via sodium symport (AKGt4_3)
   2-Oxoglutarate [extracellular space] + 3 Sodium [extracellular space] <-> 2-Oxoglutarate [cytosol] + 3 Sodium [cytosol]
   Genes: Slc13a3 or Slc13a3
   MetaNetX MNXR95662

298. L-histidine transport in via sodium symport (HISt4)
   L-Histidine [extracellular space] + Sodium [extracellular space] -> L-Histidine [cytosol] + Sodium [cytosol]
   Genes: Slc6a14 or Slc38a2
   MetaNetX MNXR100646

299. Histidine transport (Na, H coupled) (HIStN1)
   H+ [cytosol] + L-Histidine [extracellular space] + 2 Sodium [extracellular space] <-> H+ [extracellular space] + L-Histidine [cytosol] + 2 Sodium [cytosol]
   Genes: Slc38a3
   MetaNetX MNXR100648

300. L-histidine transport via diffusion (extracellular to cytosol) (HIStiDF)
   L-Histidine [extracellular space] -> L-Histidine [cytosol]
   Genes: Slc38a4
   MetaNetX MNXR100649

301. L-homoserine via sodium symport (HOMt4)
   L-Homoserine [extracellular space] + Sodium [extracellular space] -> L-Homoserine [cytosol] + Sodium [cytosol]
   Genes: Slc7a1 or Slc7a3 or Slc7a2
   MetaNetX MNXR100677

302. Hydroxyphenylacetate transport via diffusion (HPACtr)
   4-Hydroxyphenylacetate [cytosol] <-> 4-Hydroxyphenylacetate [extracellular space]
   MetaNetX MNXR95054

303. Heparan sulfate transport, golgi to extracellular (HSPGt)
   Heparan sulfate proteoglycan [golgi apparatus] -> Heparan sulfate proteoglycan [extracellular space]
   MetaNetX MNXR100739

304. Fatty acid transport via diffusion (HPDCAt)
   Heptadecanoate C170 C17H33O2 [extracellular space] <-> Heptadecanoate C170 C17H33O2 [cytosol]
   MetaNetX MNXR100688

305. Xenobiotic transport (HTAXOLte)
   Hydroxylated taxol [extracellular space] <-> Hydroxylated taxol [cytosol]
   MetaNetX MNXR100742

306. Hypoxanthine transport (HYXNt)
   Hypoxanthine [extracellular space] <-> Hypoxanthine [cytosol]
   Genes: Slc29a2
   MetaNetX MNXR100749

307. Inositol transport in via proton symport (INSTt2)
   H+ [extracellular space] + Myo-Inositol [extracellular space] <-> H+ [cytosol] + Myo-Inositol [cytosol]
   Genes: Slc2a13
   MetaNetX MNXR100841

308. Inositol transport via sodium symport (INSTt4)
   Myo-Inositol [extracellular space] + Sodium [extracellular space] <-> Myo-Inositol [cytosol] + Sodium [cytosol]
   Genes: Slc5a3
   MetaNetX MNXR100840

309. Inositol transport via sodium symport (INSTt4_2)
   Myo-Inositol [extracellular space] + 2 Sodium [extracellular space] <-> Myo-Inositol [cytosol] + 2 Sodium [cytosol]
   Genes: Slc5a11
   MetaNetX MNXR100847

310. Inosine transport (diffusion) (INSt)
   Inosine [extracellular space] <-> Inosine [cytosol]
   Genes: Slc29a2 or Slc29a1
   MetaNetX MNXR100849

311. Inosine transport in via sodium symport (INSt4)
   Inosine [extracellular space] + Sodium [extracellular space] -> Inosine [cytosol] + Sodium [cytosol]
   Genes: Slc28a2 or Slc28a3
   MetaNetX MNXR100851

312. Inosine transport in via sodium (1:2) symport (INSt5)
   Inosine [extracellular space] + 2 Sodium [extracellular space] -> Inosine [cytosol] + 2 Sodium [cytosol]
   Genes: Slc28a3
   MetaNetX MNXR100852

313. L-isoleucine transport in via sodium symport (ILEt4)
   L-Isoleucine [extracellular space] + Sodium [extracellular space] -> L-Isoleucine [cytosol] + Sodium [cytosol]
   Genes: Slc6a14
   Rhea 29278, 29276; MetaNetX MNXR100823

314. L-isoleucine transport via diffusion (extracellular to cytosol) (ILEtec)
   L-Isoleucine [extracellular space] <-> L-Isoleucine [cytosol]
   Genes: Slc43a1 or Slc43a2
   MetaNetX MNXR100824

315. Keratan sulfate II (core2) transport, golgi to extracellular (KSII_CORE2t)
   Keratan sulfate II (core 2-linked) [golgi apparatus] -> Keratan sulfate II (core 2-linked) [extracellular space]
   MetaNetX MNXR100943

316. Leukotriene D4 transport (LEUKTRD4t)
   Leukotriene D4 ER [extracellular space] <-> Leukotriene D4 ER [cytosol]
   MetaNetX MNXR101047

317. Keratan sulfate II (core4) transport, golgi to extracellular (KSII_CORE4t)
   Keratan sulfate II (core 4-linked) [golgi apparatus] -> Keratan sulfate II (core 4-linked) [extracellular space]
   MetaNetX MNXR100944

318. Keratan sulfate I transport, golgi to extracellular (KSIt)
   Keratan sulfate I [golgi apparatus] -> Keratan sulfate I [extracellular space]
   MetaNetX MNXR100945

319. Leukotriene E4 transport (LEUKTRE4t)
   Leukotriene E4 cytosol [extracellular space] <-> Leukotriene E4 cytosol [cytosol]
   MetaNetX MNXR101048

320. Leukotriene F4 transport (LEUKTRF4t)
   Leukotriene F4 cytosol [extracellular space] <-> Leukotriene F4 cytosol [cytosol]
   MetaNetX MNXR101049

321. L lactate reversible transport via proton symport (L_LACt2r)
   H+ [extracellular space] + L-Lactate [extracellular space] <-> H+ [cytosol] + L-Lactate [cytosol]
   Genes: Slc16a7 or Slc16a8 or Slc16a1 or Slc16a3
   Rhea 29418, 29415; MetaNetX MNXR101277

322. L-lactate reversible transport via sodium symport (L_LACt4r)
   L-Lactate [extracellular space] + Sodium [extracellular space] <-> L-Lactate [cytosol] + Sodium [cytosol]
   MetaNetX MNXR101279

323. Xenobiotic transport (LIMNENte)
   Limnen c [extracellular space] <-> Limnen c [cytosol]
   MetaNetX MNXR101070

324. Lactose transport from Golgi to extracellular (via vesicle) (LCTStg)
   Lactose C12H22O11 [golgi apparatus] -> Lactose C12H22O11 [extracellular space]
   MetaNetX MNXR101027

325. Lipoate transport via sodium symport (LIPOti)
   ATP C10H12N5O13P3 [cytosol] + H2O [cytosol] + Lipoate [extracellular space] + 2 Sodium [extracellular space] -> ADP C10H12N5O10P2 [cytosol] + H+ [cytosol] + Lipoate [cytosol] + 2 Sodium [cytosol] + Phosphate [cytosol]
   Genes: Slc5a6
   MetaNetX MNXR101093

326. Fatty acid transport via diffusion (LNELDCt)
   Linoelaidic acid (all trans C18:2) [extracellular space] <-> Linoelaidic acid (all trans C18:2) [cytosol]
   MetaNetX MNXR101103

327. Linoleic acid (n-C18:2) transport in via diffusion (LNLCt)
   Linoleic acid (all cis C18:2) n-6 [extracellular space] <-> Linoleic acid (all cis C18:2) n-6 [cytosol]
   Rhea 45267, 45266; MetaNetX MNXR101107

328. Fatty acid transport via diffusion (LNLNCAt)
   Alpha-Linolenic acid, C18:3, n-3 [extracellular space] <-> Alpha-Linolenic acid, C18:3, n-3 [cytosol]
   MetaNetX MNXR101110

329. Leukotriene A4 transmembrane (homo sapiens) transport (LEUKTRA4t)
   Leukotriene A4 cytosol [extracellular space] <-> Leukotriene A4 cytosol [cytosol]
   MetaNetX MNXR101044

330. Fatty acid transport via diffusion (LNLNCGt)
   Gamma-linolenic acid [extracellular space] <-> Gamma-linolenic acid [cytosol]
   MetaNetX MNXR101114

331. Aldosterone transport (ALDSTRNte)
   Aldstrn c [cytosol] <-> Aldstrn c [extracellular space]
   MetaNetX MNXR95763

332. Lysophosphatidylcholine Transport (LPCHOLt)
   Lysophosphatidylcholine (homo sapiens) [extracellular space] <-> Lysophosphatidylcholine (homo sapiens) [cytosol]
   MetaNetX MNXR101130

333. 3-mercaptolactate-cysteine disulfide transport, extracellular (MERCPLACCYSt)
   3-mercaptolactate-cysteine disulfide [cytosol] -> 3-mercaptolactate-cysteine disulfide [extracellular space]
   MetaNetX MNXR101467

334. Monoacylglycerol 2 Transport (MAGt)
   Monoacylglycerol 2 (homo sapiens) [extracellular space] <-> Monoacylglycerol 2 (homo sapiens) [cytosol]
   MetaNetX MNXR101333